Pathway figure: KEGG network diagram of the PPAR signaling pathway
Paper: Molecular Pathways Linking High-Fat Diet and PM2.5 Exposure to Metabolically Abnormal Obesity: A Systematic Review and Meta-Analysis. Sagrario Lobato, et al. Biomolecules. 2024 Dec;14(12). PMC11674716, F12
Automatic matches of the figure's words to Homo sapiens gene names (unchecked): APOA1, PLTP, LPL, CPT2, MMP1, ILK, PDK1, UBC

Caption: KEGG network diagram of the PPAR signaling pathway. White squares: maps of biological pathways. Green boxes: genes or gene products. Circles: molecules. Solid line arrows: direct relationship or molecular interaction. Dashed line arrows: indirect relationship or unknown reaction. Green squares + arrows + circles + arrows = gene expression ratio. In red, the transcripts that show a differential expression in liver tissue after individual and combined exposure to HFD and PM2.5 stand out, except Acsl4, which did not present statistically significant results after exposure to HFD
